# (Man)2 (Ser/Thr)1
KEGG glycan G10737

Properties
- Mass: 324.3 (Ser/Thr)
- Composition: (Man)2 (Ser/Thr)1

Reactions
- GDP-D-mannose + G13027 <=> GDP + G10737 (R09300, EC 2.4.1.-)
- GDP-D-mannose + G10737 <=> GDP + G10842 (R09301, EC 2.4.1.-)

Cross-references
- CCSD
- :
- 2298
- 3413
- 3417
- 4016
- 8061
- 42661
- 43905
- 43906
- 48470
- 48988
- 48989
- 48990
- 48992
- 49284
- GlyTouCan:
- G53402KW
- JCGGDB:
- JCGG-STR019149
